# Monacolin J acid methylbutanoyltransferase (gene LOVD, UniProt Q9Y7D1, HMDBP13627); also called Lovastatin biosynthesis cluster protein D, Lovastatin hydrolase, Simvastatin synthase LovD, SV synthase

Organism: Aspergillus terreus
EC: 2.3.1.238
Specific function: Monacolin J acid methylbutanoyltransferase; part of the gene cluster that mediates the biosynthesis of lovastatin (also known as mevinolin, mevacor or monacolin K), a hypolipidemic inhibitor of (3S)-hydroxymethylglutaryl-coenzyme A (HMG-CoA) reductase (HMGR) (PubMed:10334994, PubMed:12929390, PubMed:21495633). The first step in the biosynthesis of lovastatin is the production of dihydromonacolin L acid by the lovastatin nonaketide synthase lovB and the trans-acting enoyl reductase lovC via condensation of one acetyl-CoA unit and 8 malonyl-CoA units (PubMed:10334994, PubMed:10381407, PubMed:19900898, PubMed:22733743). Dihydromonacolin L acid is released from lovB by the thioesterase lovG (PubMed:23653178). Next, dihydromonacolin L acid is oxidized by the dihydromonacolin L monooxygenase lovA twice to form monacolin J acid (PubMed:12929390, PubMed:21495633). The 2-methylbutyrate moiety of lovastatin is synthesized by the lovastatin diketide synthase lovF via condensation of one acetyl-CoA unit and one malonyl-CoA unit (PubMed:19530726, PubMed:21069965). Finally, the covalent attachment of this moiety to monacolin J acid is catalyzed by the transesterase lovD to yield lovastatin (PubMed:10334994, PubMed:17113998, PubMed:18988191, PubMed:19875080, PubMed:24727900). LovD has broad substrate specificity and can also convert monacolin J to simvastatin using alpha-dimethylbutanoyl-S-methyl-3-mercaptopropionate (DMB-S-MMP) as the thioester acyl donor, and can also catalyze the reverse reaction and function as hydrolase in vitro (PubMed:19875080). LovD has much higher activity with LovF-bound 2-methylbutanoate than with free diketide substrates (PubMed:21069965).
Domains: Beta-lactamase (PF00144)

## Pathways
lovastatin biosynthesis

## Associated metabolites
HMG-CoA

## Gene Ontology
Biological process: defense response to fungus; polyketide biosynthetic process; antibiotic biosynthetic process
Molecular function: hydrolase activity; transferase activity, transferring acyl groups

## References
PMID 10334994, PMID 6933445, PMID 10381407, PMID 12929390, PMID 17113998, PMID 18988191, PMID 19875080, PMID 19530726, PMID 19900898, PMID 21069965, PMID 21495633, PMID 23653178, PMID 29236027, PMID 29932104, PMID 22733743, PMID 24727900